Pathway figure: Hyper-Responsive Chemiluminescent Probe Reveals Distinct PYRase Activity in Pseudomonas aeruginosa
Paper: Hyper-Responsive Chemiluminescent Probe Reveals Distinct PYRase Activity in Pseudomonas aeruginosa. Rozan Tannous, et al. Bioconjug Chem. 2024 Apr 17;35(4):472-479. PMC11036351, F1
Automatic matches of the figure's words to Homo sapiens gene names (unchecked): SAMD9L, MB, GAL

Caption: Probe PyrCL (A) Chemiluminescent activation pathway, (B) synthesis, (C) activation by the commercial enzyme PYRase, and (D) specificity in the presence of common bacterial enzymes. Detailed procedures are described in the Supporting Information. Error bars represent the ±SD of three independent measurements.
